rpl35a (ZFIN:ZDB-GENE-040718-190)
GO-CAM causal activity model. Organism: Danio rerio.

Annotated activities:
- rpl35a acts causally upstream of or within chordate embryonic development [mutant phenotype: PMID 17183665]
- rpl35a acts causally upstream of or within erythrocyte differentiation [mutant phenotype: PMID 24417973]